Organism: Homo sapiens
Location: Cytoplasm; Cytoplasmic vesicle; Cytoplasmic vesicle; Single-pass membrane protein; Single-pass membrane protein; secretory vesicle; secretory vesicle; chromaffin granule membrane; synaptic vesicle membrane
General function: Involved in transporter activity
Specific function: May have a regulatory role in the membrane interactions during trafficking of synaptic vesicles at the active zone of the synapse. It binds acidic phospholipids with a specificity that requires the presence of both an acidic head group and a diacyl backbone. A Ca(2+)-dependent interaction between synaptotagmin and putative receptors for activated protein kinase C has also been reported. It can bind to at least three additional proteins in a Ca(2+)-independent manner; these are neurexins, syntaxin and AP2
Domains: C2 (PF00168)

## Associated metabolites
Calcium

## Gene Ontology
Component: cell part; organelle; membrane; vesicle; cytoplasmic vesicle; cytoplasmic membrane-bounded vesicle; coated vesicle; clathrin-coated vesicle; synaptic vesicle
Function: transporter activity
Process: establishment of localization; transport

## References
PMID 15489334, PMID 19608861, PMID 1840599, PMID 19234194

Protein: Synaptotagmin-1 (gene SYT1, UniProt P21579, HMDBP08028, locus 12cen-q21); also called Synaptotagmin I, SytI, p65